1-stearoyl-2-acyl-glycerolipids (cpd37050) in ModelSEED biochemistry

formula C22H40O5R2, charge 0; SMILES *OC[C@@H](COC(=O)CCCCCCCCCCCCCCCCC)OC(*)=O

Synonyms: 1-octadecanoyl 2-acyl-glycerolipid; a 1-stearoyl 2-acyl-[glycerolipid]

MetaCyc 1-stearoyl-2-acyl-glycerolipids; ChEBI 87007

Consumed in:
- O2 + 2 H+ + 2 Reduced-ferredoxins + 1-stearoyl-2-acyl-glycerolipids <=> 2 H2O + 2 Oxidized-ferredoxins + 1-oleoyl-2-acyl-glycerolipids (rxn46936)
- O2 + 2 H+ + 1-stearoyl-2-acyl-glycerolipids + 2 reduced [2Fe-2S]-[ferredoxin] <=> 2 H2O + 1-oleoyl-2-acyl-glycerolipids + 2 oxidized [2Fe-2S]-[ferredoxin] (rxn52344)